Nitric oxide reduction in Pectobacterium carotovorum subsp. carotovorum (strain PC1)

Class: Nitrogen metabolism

Member: Anaerobic nitric oxide reductase flavorubredoxin, gene norV (PC1_0784), UniProt C6D9Q2
  Cofactors: Fe cation, FMN
  Location: Cytoplasm
  Function: Anaerobic nitric oxide reductase; uses NADH to detoxify nitric oxide (NO), protecting several 4Fe-4S NO-sensitive enzymes. Has at least 2 reductase partners, only one of which (NorW, flavorubredoxin reductase) has been identified. NO probably binds to the di-iron center; electrons enter from the NorW at rubredoxin and are transferred sequentially to the FMN center and the di-iron center. Also able to function as an aerobic oxygen reductase.
  Evidence for the pathway: by sequence model
